alpha-D-Hexose 1-phosphate (cpd00862) in ModelSEED biochemistry

formula C6H11O9P, charge -2, mass 259.0; SMILES O=P([O-])([O-])O[C@H]1OC(CO)C(O)C(O)C1O; InChIKey HXXFSFRBOHSIMQ-SQHQMROCSA-L

KEGG C01171

Formed in:
- Hexose + Phosphoramidate <=> NH3 + alpha-D-Hexose 1-phosphate (rxn02255, EC 2.7.1.62)
- D-Hexose + Phosphoramidate => NH3 + alpha-D-Hexose 1-phosphate (rxn14306)
Consumed in:
- GTP + H+ + alpha-D-Hexose 1-phosphate <=> PPi + GDPhexose (rxn02378, EC 2.7.7.28)
- alpha-D-Hexose 1-phosphate <=> alpha-D-Hexose 6-phosphate (rxn02379, EC 5.4.2.2)